Category: Congenital Fiber Type Disproportion
Organism: Homo sapiens
Source: DisGeNet, disease

Members (19):
ACTA1, BIN1, CCDC78, DNM2, HACD1, ITGA7, MAP3K20, MTM1, MTMR14, MYF6, MYH7, MYL2, ORAI1, RYR1, SELENON, SPEG, STIM1, TPM2, TPM3